Complex: GABA-A receptor, alpha-4/beta-3/delta
Organism: Rattus norvegicus
Complex Portal accession: CPX-280
Also called: Gamma-aminobutyric acid (GABA-A) receptor; GABRA4-GABRB3-GABRD receptor; GABA-A receptor alpha4-beta3-delta; GABA-A (a4-b3-d) receptor
Assembly: Heteropentamer

Ligand-gated chloride channel which acts as the main driver of fast inhibitory neurotransmission in the nervous system. GABA (CHEBI:16865), the major inhibitory neurotransmitter in the vertebrate brain, mediates neuronal inhibition by binding to the GABA/benzodiazepine receptor and opening a chloride ion-selective pore. GABA-A receptors assemble in specific combinations of receptor subunits from a pool of nineteen in a cell-type specific manner, giving rise to receptors with distinct distributions and functions in both physiological and disease states. Their many allosteric sites, which bind compounds with anticonvulsant, anti-anxiety, analgesic, sedative and anaesthetic properties make GABA-A receptors attractive drug targets.

Properties: Receptor components comprise an extracellular domain (ECD) rich in beta-sheets, a transmembrane domain (TMD) consisting of four alpha helices, and two intracellular, unstructured loops; a short M1-2 and a longer M3-4 loop, connecting the alpha-helices. The ECDs harbor the sites for the natural agonist GABA and drugs, such as benzodiazepines, while the TMD hosts the binding site for allosteric modulators such as endogenous neurosteroids.

Gene Ontology: GABA-A receptor complex (GO:1902711); chloride channel activity (GO:0005254); gamma-aminobutyric acid signaling pathway (GO:0007214); benzodiazepine receptor activity (GO:0008503); GABA-A receptor activity (GO:0004890)

Components:
- Gabrd (Gamma-aminobutyric acid receptor subunit delta, UniProt P18506), 1 copy
- Gabra4 (Gamma-aminobutyric acid receptor subunit alpha-4, UniProt P28471), 2 copies
- Gabrb3 (Gamma-aminobutyric acid receptor subunit beta-3, UniProt P63079), 2 copies

Ligands: Gamma-aminobutyric acid (CHEBI:16865)
Rhea reactions: RHEA:29823
Evidence: physical interaction evidence used in manual assertion (ECO:0000353); intact:EBI-11296712
References: PMID 34417930, PMID 18790874